GMP + Pyrophosphate = Guanine + D-5-Phospho-ribosyl 1-diphosphate ( Purine nucleotides and Nucleosides metabolism )

Organism: Homo sapiens
Source: INOH (Pathway Commons 12) MI0036703

Steps:

Reaction 1: Transference
Equation: Pyrophosphate + GMP <=> D-5-Phospho-ribosyl 1-diphosphate + Guanine
Takes place in: cell
Enzyme or catalyst: HPRT1
Where:
  GMP = guanosine 5'-monophosphate
  D-5-Phospho-ribosyl 1-diphosphate = 5-O-phosphono-alpha-D-ribofuranosyl diphosphate
Follows, from another pathway: ATP + GMP = ADP + GDP ( Purine nucleotides and Nucleosides metabolism )

Genes (1): HPRT1